EC 2.7.1.20: adenosine kinase (BRENDA) (part 7 of 7)
Reaction: ATP + adenosine = ADP + AMP

Song, K.; Li, Y.; He, H.; Liu, L.; Zhao, P.; Xia, Q.; Wang, Y. A novel adenosine kinase from Bombyx mori enzymatic activity, structure, and biological function (2019), Int. J. Mol. Sci., 20, 3732 .
Organisms: Bombyx mori
Protein: Q2F635
Natural substrates and products: ATP + adenosine -> ADP + AMP (adenosine kinase (ADK) is the first enzyme in the adenosine remediation pathway that catalyzes adenosine phosphorylation into adenosine monophosphate, thus regulating adenosine homeostasis in cells)
Substrates and products: ATP + adenosine -> ADP + AMP
Function: metabolism (adenosine kinase (ADK) is the first enzyme in the adenosine remediation pathway that catalyzes adenosine phosphorylation into adenosine monophosphate, thus regulating adenosine homeostasis in cells. RNA interference reveals the downregulation of the enzyme (BmADK) decreases ATG-8, caspase-9, Ec-R, E74A, and Br-C expression, indicating it is likely involved in 20E signaling, apoptosis, and autophagy to regulate silk gland degeneration and silkworm metamorphosis)
Localisation: cytoplasm
Source tissue: silk gland (highly expressed in the silk gland during the pre-pupal stage)
Variants: E229A (complete loss of activity, decrease in the alpha-helix content); E229R (complete loss of activity, significant decrease in the alpha-helix content); F303A (complete loss of activity, decrease in the alpha-helix content); G280A (mutation has no significant influence on the enzymatic activity compared with that of wild-type enzyme, slight decrease in the alpha-helix content); G280D (mutation has no significant influence on the enzymatic activity compared with that of wild-type enzyme, slight decrease in the alpha-helix content); G68A (mutation results in significant decrease in activity); S201A (mutation significantly increases the alpha-helix content of BmADK and its activity); S201D (significant decrease in the alpha-helix content); S201R (significant decrease in the alpha-helix content)
Subunits: monomer (1 * 38000, SDS-PAGE)
Molecular weight: 38000 Da (gel filtration)
pI: 5.13 (calculated from sequence)
pH stability: 5-11 (stable)
Thermal stability: 30 °C (stable below); 46.51 °C (melting temperature)
Names used: ADK

Kimura, H.; Kushima, I.; Yohimi, A.; Aleksic, B.; Ozaki, N. Copy number variant in the region of adenosine kinase (ADK) and its possible contribution to schizophrenia susceptibility (2018), Int. J. Neuropsychopharmacol., 21, 405-409 .
Organisms: Homo sapiens
Protein: ADK (P55263)
Natural substrates and products: ATP + adenosine -> ADP + AMP
Function: malfunction (case report of a patient with adenosine kinase deletion with phenotypes (schizophrenia, parkinsonism, epilepsy) that are predicted when adenosine kinase function is disrupted)
Names used: ADK

Toti, K.S.; Osborne, D.; Ciancetta, A.; Boison, D.; Jacobson, K.A. South (S)- and north (N)-methanocarba-7-deazaadenosine analogues as inhibitors of human adenosine kinase (2016), J. Med. Chem., 59, 6860-6877 .
Organisms: Homo sapiens
Protein: ADK (P55263)
Natural substrates and products: ATP + adenosine -> ADP + AMP
Inhibitors (-): (1R,2R,3S,4R,5S)-4-(4-amino-5-iodo-7H-pyrrolo[2,3-d]pyrimidin-7-yl)-1-(hydroxymethyl)bicyclo[3.1.0]hexane-2,3-diol (0.05 mM, 82.5% inhibition); (1R,2R,3S,4R,5S)-4-(4-anilino-5-phenyl-7H-pyrrolo[2,3-d]pyrimidin-7-yl)-1-(hydroxymethyl)bicyclo[3.1.0]hexane-2,3-diol (0.05 mM, 85.4% inhibition); (1R,2S,3R,4R,5S)-1-(4-amino-5-iodo-7H-pyrrolo[2,3-d]pyrimidin-7-yl)-4-(aminomethyl)bicyclo[3.1.0]hexane-2,3-diol (0.05 mM, 50.9% inhibition); (1R,2S,3R,4R,5S)-1-(4-amino-5-iodo-7H-pyrrolo[2,3-d]pyrimidin-7-yl)-4-(azidomethyl)bicyclo[3.1.0]hexane-2,3-diol (0.05 mM, 80.5% inhibition); (1R,2S,3R,4R,5S)-1-(4-amino-5-iodo-7H-pyrrolo[2,3-d]pyrimidin-7-yl)-4-(hydroxymethyl)bicyclo[3.1.0]hexane-2,3-diol (0.05 mM, 58.2% inhibition); (1R,2S,3R,4R,5S)-1-(4-anilino-5-iodo-7H-pyrrolo[2,3-d]pyrimidin-7-yl)-4-(hydroxymethyl)bicyclo[3.1.0]hexane-2,3-diol (0.05 mM, 85.1% inhibition); (1R,2S,3R,4R,5S)-1-(4-anilino-5-phenyl-7H-pyrrolo[2,3-d]pyrimidin-7-yl)-4-(hydroxymethyl)bicyclo[3.1.0]hexane-2,3-diol (0.05 mM, 88.3% inhibition); (1R,2S,3R,4R,5S)-1-(4-chloro-5-iodo-7H-pyrrolo[2,3-d]pyrimidin-7-yl)-4-(hydroxymethyl)bicyclo[3.1.0]hexane-2,3-diol (0.05 mM, 76.5% inhibition); (1R,2S,3R,4S,5S)-1-(4-anilino-5-phenyl-7H-pyrrolo[2,3-d]pyrimidin-7-yl)-4-methylbicyclo[3.1.0]hexane-2,3-diol (0.05 mM, 88.1% inhibition); (1R,2S,3R,4S,5S)-1-[4-(4-fluoroanilino)-5-phenyl-7H-pyrrolo[2,3-d]pyrimidin-7-yl]-4-methylbicyclo[3.1.0]hexane-2,3-diol (0.05 mM, 86.9% inhibition); (1R,2S,3R,4S,5S)-1-[4-anilino-5-(4-fluorophenyl)-7H-pyrrolo[2,3-d]pyrimidin-7-yl]-4-methylbicyclo[3.1.0]hexane-2,3-diol (0.05 mM, 78.4% inhibition); (1R,2S,3R,4S,5S)-4-amino-1-(4-amino-5-iodo-7H-pyrrolo[2,3-d]pyrimidin-7-yl)bicyclo[3.1.0]hexane-2,3-diol (0.05 mM, 60.4% inhibition); (1S,2R,3S,5R)-3-amino-5-(4-amino-5-iodo-7H-pyrrolo[2,3-d]pyrimidin-7-yl)cyclopentane-1,2-diol (0.05 mM, 88.4% inhibition); 5-iodo-7-beta-D-ribofuranosyl-7H-pyrrolo[2,3-d]pyrimidin-4-amine (0.05 mM, 88.3% inhibition)
IC50: 0.000048 mM for (1S,2R,3S,5R)-3-amino-5-(4-amino-5-iodo-7H-pyrrolo[2,3-d]pyrimidin-7-yl)cyclopentane-1,2-diol (37°C, pH not specified in the publication); 0.000088 mM for (1R,2S,3R,4S,5S)-1-(4-anilino-5-phenyl-7H-pyrrolo[2,3-d]pyrimidin-7-yl)-4-methylbicyclo[3.1.0]hexane-2,3-diol (37°C, pH not specified in the publication); 0.00011 mM for (1R,2S,3R,4S,5S)-1-[4-(4-fluoroanilino)-5-phenyl-7H-pyrrolo[2,3-d]pyrimidin-7-yl]-4-methylbicyclo[3.1.0]hexane-2,3-diol (37°C, pH not specified in the publication); 0.000114 mM for (1R,2S,3R,4R,5S)-1-(4-anilino-5-phenyl-7H-pyrrolo[2,3-d]pyrimidin-7-yl)-4-(hydroxymethyl)bicyclo[3.1.0]hexane-2,3-diol (37°C, pH not specified in the publication); 0.000115 mM for (1R,2S,3R,4S,5S)-1-[4-anilino-5-(4-fluorophenyl)-7H-pyrrolo[2,3-d]pyrimidin-7-yl]-4-methylbicyclo[3.1.0]hexane-2,3-diol (37°C, pH not specified in the publication); 0.00014 mM for (1R,2R,3S,4R,5S)-4-(4-anilino-5-phenyl-7H-pyrrolo[2,3-d]pyrimidin-7-yl)-1-(hydroxymethyl)bicyclo[3.1.0]hexane-2,3-diol (37°C, pH not specified in the publication); 0.00082 mM for 5-iodo-7-beta-D-ribofuranosyl-7H-pyrrolo[2,3-d]pyrimidin-4-amine (37°C, pH not specified in the publication); 0.00224 mM for (1R,2R,3S,4R,5S)-4-(4-amino-5-iodo-7H-pyrrolo[2,3-d]pyrimidin-7-yl)-1-(hydroxymethyl)bicyclo[3.1.0]hexane-2,3-diol (37°C, pH not specified in the publication); 0.00334 mM for (1R,2S,3R,4R,5S)-1-(4-anilino-5-iodo-7H-pyrrolo[2,3-d]pyrimidin-7-yl)-4-(hydroxymethyl)bicyclo[3.1.0]hexane-2,3-diol (37°C, pH not specified in the publication); 0.00538 mM for (1R,2S,3R,4R,5S)-1-(4-amino-5-iodo-7H-pyrrolo[2,3-d]pyrimidin-7-yl)-4-(azidomethyl)bicyclo[3.1.0]hexane-2,3-diol (37°C, pH not specified in the publication); 0.00601 mM for (1R,2S,3R,4R,5S)-1-(4-chloro-5-iodo-7H-pyrrolo[2,3-d]pyrimidin-7-yl)-4-(hydroxymethyl)bicyclo[3.1.0]hexane-2,3-diol (37°C, pH not specified in the publication)
Function: drug target (adenosine kinase inhibitors raise endogenous adenosine levels, particularly in disease states, and have potential for treatment of seizures, neurodegeneration, and inflammation)

Crespo, R.A.; Dang, Q.; Zhou, N.E.; Guthrie, L.M.; Snavely, T.C.; Dong, W.; Loesch, K.A.; Suzuki, T.; You, L.; Wang, W.; OMalley, T.; Parish, T.; Olsen, D.B.; Sacchettini, J.C. Structure-guided drug design of 6-substituted adenosine snalogues as potent inhibitors of Mycobacterium tuberculosis adenosine kinase (2019), J. Med. Chem., 62, 4483-4499 .
Organisms: Homo sapiens, Mycobacterium tuberculosis, Mycobacterium tuberculosis H37Rv
Protein: ADK (P55263) [Homo sapiens]; adoK (P9WID5) [Mycobacterium tuberculosis, Mycobacterium tuberculosis H37Rv]
Natural substrates and products: ATP + adenosine -> ADP + AMP [Homo sapiens]; ATP + adenosine -> ADP + AMP (essential enzyme of Mycobacterium tuberculosis and forms part of the purine salvage pathway within mycobacteria) [Mycobacterium tuberculosis, Mycobacterium tuberculosis H37Rv]
Substrates and products: ATP + adenosine -> ADP + AMP [Mycobacterium tuberculosis, Mycobacterium tuberculosis H37Rv]
Inhibitors (-): (1R,2S,3R,5R)-3-(6-(4-([1,1'-biphenyl]-4-yl)piperazin-1-yl)-9H-purin-9-yl)-5-(hydroxymethyl)cyclopentane-1,2-diol [Mycobacterium tuberculosis]; (2R,3R,4S,5R)-2-(6-(4-(4-(1-(difluoromethyl)-1H-pyrazol-4-yl)phenyl)piperazin-1-yl)-9H-purin-9-yl)-5-(hydroxymethyl)tetrahydrofuran-3,4-diol [Mycobacterium tuberculosis]; (2R,3R,4S,5R)-2-(6-(4-([1,1'-biphenyl]-4-yl)piperazin-1-yl)-9H-purin-9-yl)-5-(hydroxymethyl)tetrahydrofuran-3,4-diol [Mycobacterium tuberculosis]; (2R,3R,4S,5R)-2-(6-([1,1'-biphenyl]-4-ylethynyl)-9H-purin-9-yl)-5-(hydroxymethyl)tetrahydrofuran-3,4-diol [Mycobacterium tuberculosis]; (2R,3S,4R,5R)-2-(hydroxymethyl)-5-(6-(4-(3'-(morpholinomethyl)-[1,1'-biphenyl]-4-yl)piperazin-1-yl)-9H-purin-9-yl)tetrahydrofuran-3,4-diol [Homo sapiens, Mycobacterium tuberculosis]; (2R,3S,4R,5R)-2-(hydroxymethyl)-5-(6-(4-(4'-(2-hydroxypropan-2-yl)-[1,1'-biphenyl]-4-yl)piperazin-1-yl)-9H-purin-9-yl)tetrahydrofuran-3,4-diol [Mycobacterium tuberculosis]; (2R,3S,4R,5R)-2-(hydroxymethyl)-5-(6-(4-(4'-(trifluoromethyl)-[1,1'-biphenyl]-4-yl)piperazin-1-yl)-9H-purin-9-yl)tetrahydrofuran-3,4-diol [Mycobacterium tuberculosis]; (2R,3S,4R,5R)-2-(hydroxymethyl)-5-(6-(4-(4-(6-(trifluoromethyl)pyridin-3-yl)phenyl)piperazin-1-yl)-9H-purin-9-yl)tetrahydrofuran-3,4-diol [Homo sapiens, Mycobacterium tuberculosis]; (2R,3S,4R,5R)-2-(hydroxymethyl)-5-(6-(4-(4-(6-methoxypyridin-3-yl)phenyl)piperazin-1-yl)-9H-purin-9-yl)tetrahydrofuran-3,4-diol [Mycobacterium tuberculosis]; (2R,3S,4R,5R)-2-(hydroxymethyl)-5-(6-(4-(phenylethynyl)phenyl)-9H-purin-9-yl)tetrahydrofuran-3,4-diol [Mycobacterium tuberculosis]; (2R,3S,4R,5R)-2-(hydroxymethyl)-5-(6-(4-phenylpiperazin-1-yl)-9H-purin-9-yl)tetrahydrofuran-3,4-diol [Homo sapiens, Mycobacterium tuberculosis]; 7-[4-([1,1'-biphenyl]-4-yl)piperazin-1-yl]-3-beta-D-ribofuranosyl-3H-imidazo[4,5-b]pyridine [Mycobacterium tuberculosis]
Ki: 0.0000053 mM for (2R,3R,4S,5R)-2-(6-(4-([1,1'-biphenyl]-4-yl)piperazin-1-yl)-9H-purin-9-yl)-5-(hydroxymethyl)tetrahydrofuran-3,4-diol (pH 7.5, temperature not specified in the publication) [Mycobacterium tuberculosis]; 0.0000163 mM for 7-[4-([1,1'-biphenyl]-4-yl)piperazin-1-yl]-3-beta-D-ribofuranosyl-3H-imidazo[4,5-b]pyridine (pH 7.5, temperature not specified in the publication) [Mycobacterium tuberculosis]; 0.0000185 mM for (2R,3S,4R,5R)-2-(hydroxymethyl)-5-(6-(4-(4-(6-methoxypyridin-3-yl)phenyl)piperazin-1-yl)-9H-purin-9-yl)tetrahydrofuran-3,4-diol (pH 7.5, temperature not specified in the publication) [Mycobacterium tuberculosis]; 0.0000189 mM for (2R,3S,4R,5R)-2-(hydroxymethyl)-5-(6-(4-(4'-(2-hydroxypropan-2-yl)-[1,1'-biphenyl]-4-yl)piperazin-1-yl)-9H-purin-9-yl)tetrahydrofuran-3,4-diol (pH 7.5, temperature not specified in the publication) [Mycobacterium tuberculosis]; 0.0000199 mM for (2R,3S,4R,5R)-2-(hydroxymethyl)-5-(6-(4-(phenylethynyl)phenyl)-9H-purin-9-yl)tetrahydrofuran-3,4-diol (pH 7.5, temperature not specified in the publication) [Mycobacterium tuberculosis]; 0.0000213 mM for (2R,3S,4R,5R)-2-(hydroxymethyl)-5-(6-(4-(4'-(trifluoromethyl)-[1,1'-biphenyl]-4-yl)piperazin-1-yl)-9H-purin-9-yl)tetrahydrofuran-3,4-diol (pH 7.5, temperature not specified in the publication) [Mycobacterium tuberculosis]; 0.000023 mM for (2R,3R,4S,5R)-2-(6-(4-(4-(1-(difluoromethyl)-1H-pyrazol-4-yl)phenyl)piperazin-1-yl)-9H-purin-9-yl)-5-(hydroxymethyl)tetrahydrofuran-3,4-diol (pH 7.5, temperature not specified in the publication) [Mycobacterium tuberculosis]; 0.0000255 mM for (2R,3S,4R,5R)-2-(hydroxymethyl)-5-(6-(4-(3'-(morpholinomethyl)-[1,1'-biphenyl]-4-yl)piperazin-1-yl)-9H-purin-9-yl)tetrahydrofuran-3,4-diol (pH 7.5, temperature not specified in the publication) [Mycobacterium tuberculosis]; 0.0000275 mM for (1R,2S,3R,5R)-3-(6-(4-([1,1'-biphenyl]-4-yl)piperazin-1-yl)-9H-purin-9-yl)-5-(hydroxymethyl)cyclopentane-1,2-diol (pH 7.5, temperature not specified in the publication) [Mycobacterium tuberculosis]; 0.000048 mM for (2R,3R,4S,5R)-2-(6-([1,1'-biphenyl]-4-ylethynyl)-9H-purin-9-yl)-5-(hydroxymethyl)tetrahydrofuran-3,4-diol (pH 7.5, temperature not specified in the publication) [Mycobacterium tuberculosis]; 0.00012 mM for (2R,3S,4R,5R)-2-(hydroxymethyl)-5-(6-(4-phenylpiperazin-1-yl)-9H-purin-9-yl)tetrahydrofuran-3,4-diol (pH 7.5, temperature not specified in the publication) [Mycobacterium tuberculosis]; 0.000326 mM for (2R,3S,4R,5R)-2-(hydroxymethyl)-5-(6-(4-(4-(6-(trifluoromethyl)pyridin-3-yl)phenyl)piperazin-1-yl)-9H-purin-9-yl)tetrahydrofuran-3,4-diol (pH 7.5, temperature not specified in the publication) [Mycobacterium tuberculosis]; 0.00041 mM for (2R,3S,4R,5R)-2-(hydroxymethyl)-5-(6-(4-(3'-(morpholinomethyl)-[1,1'-biphenyl]-4-yl)piperazin-1-yl)-9H-purin-9-yl)tetrahydrofuran-3,4-diol (pH 7.5, temperature not specified in the publication) [Homo sapiens]; 0.0016 mM for (2R,3S,4R,5R)-2-(hydroxymethyl)-5-(6-(4-(4-(6-(trifluoromethyl)pyridin-3-yl)phenyl)piperazin-1-yl)-9H-purin-9-yl)tetrahydrofuran-3,4-diol (pH 7.5, temperature not specified in the publication) [Homo sapiens]; 0.0051 mM for (2R,3S,4R,5R)-2-(hydroxymethyl)-5-(6-(4-phenylpiperazin-1-yl)-9H-purin-9-yl)tetrahydrofuran-3,4-diol (pH 7.5, temperature not specified in the publication) [Homo sapiens]
KM: 1.71 mM for adenosine (pH 7.5, temperature not specified in the publication) [Mycobacterium tuberculosis]
Function: metabolism (essential enzyme of Mycobacterium tuberculosis and forms part of the purine salvage pathway within mycobacteria) [Mycobacterium tuberculosis]
Subunits: homodimer [Mycobacterium tuberculosis, Homo sapiens]
Crystal structure: vapor diffusion method at 20°C [Mycobacterium tuberculosis, Homo sapiens]

Fassett, J.; Xu, X.; Kwak, D.; Zhu, G.; Fassett, E.K.; Zhang, P.; Wang, H.; Mayer, B.; Bache, R.J.; Chen, Y. Adenosine kinase attenuates cardiomyocyte microtubule stabilization and protects against pressure overload-induced hypertrophy and LV dysfunction (2019), J. Mol. Cell. Cardiol., 130, 49-58 .
Organisms: Mus musculus
Protein: Adk (P55264)
Natural substrates and products: ATP + adenosine -> ADP + AMP (the major route of myocardial adenosine metabolism. Receptor-independent role of adenosine for adenosine kinase-mediated adenosine metabolism in cardiomyocyte microtubule dynamics and protection against maladaptive hypertrophy)
Substrates and products: ATP + adenosine -> ADP + AMP
Function: malfunction (disruption of adenosine kinase causes spontaneous cardiac hypertrophy); metabolism (the enzyme is involved in myocardial adenosine metabolism. Cardiomyocyte adenosine kinase expression attenuates pressure overload induced hypertrophy. Aadenosine kinase regulates cardiac mTORC1 and p44/42 ERK MAP kinase signaling. Adenosine metabolism by adenosine kinase diminishes detyrosinated microtubules)
Localisation: microtubule
Source tissue: cardiac muscle fiber
Names used: ADK

Xu, Y.; Wang, Y.; Yan, S.; Yang, Q.; Zhou, Y.; Zeng, X.; Liu, Z.; An, X.; Toque, H.A.; Dong, Z.; Jiang, X.; Fulton, D.J.; Weintraub, N.L.; Li, Q.; Bagi, Z.; Hong, M.; Boison, D.; Wu, C.; Huo, Y. Regulation of endothelial intracellular adenosine via adenosine kinase epigenetically modulates vascular inflammation (2017), Nat. Commun., 8, 943 .
Organisms: Homo sapiens
Protein: ADK (P55263)
Natural substrates and products: ATP + adenosine -> ADP + AMP (intracellular adenosine, which is controlled by the key molecular regulator adenosine kinase, influences endothelial inflammation and vascular inflammatory diseases)
Substrates and products: ATP + adenosine -> ADP + AMP
Function: physiological function (intracellular adenosine, which is controlled by the key molecular regulator adenosine kinase, influences endothelial inflammation and vascular inflammatory diseases)
Source tissue: HUVEC cell
Names used: ADK

de Oliveira, R.R.; Morales-Neto, R.; Rocco, S.A.; Sforca, M.L.; Polo, C.C.; Tonoli, C.C.C.; Mercaldi, G.F.; Cordeiro, A.T.; Murakami, M.T.; Franchini, K.G. Adenosine kinase couples sensing of cellular potassium depletion to purine metabolism (2018), Sci. Rep., 8, 11988 .
Organisms: Mus musculus
Protein: Adk (P55264)
Natural substrates and products: ATP + adenosine -> ADP + AMP
Metals and ions: K+ (allosteric activator, it increases the catalytic turnover (Kcat) but does not affect the affinity of the enzyme for adenosine or ATP)
Variants: D310A (catalytically deficient mutant that looses responsiveness to K+); D310P (catalytically deficient mutant that looses responsiveness to K+)
Crystal structure: sitting drop vapor diffusion method, crystal structures of binary complex with adenosine at 1.2 A and of ternary complex with ADP and adenosine at 1.8 A
Cloning: expression in Escherichia coli BL21(DE3)
Names used: ADK